Organism: Escherichia coli K-12 MG1655
Location: Cell inner membrane; Multi-pass membrane protein
General function: Involved in ammonium transmembrane transporter activity
Specific function: Involved in the uptake of ammonia

Gene Ontology
Component: cell part; membrane
Function: ammonium transmembrane transporter activity; cation transmembrane transporter activity; ion transmembrane transporter activity; organic cation transmembrane transporter activity; substrate-specific transmembrane transporter activity; transmembrane transporter activity; transporter activity
Process: establishment of localization; transmembrane transport; transport

References
PMID 11258796, PMID 11206551

Protein: Ammonia channel (amtB, Z0563, UniProt P69680); also called Ammonia transporter